# C1c-C1y:X+*-*+O2x:C5a+X-C1z+X; C5a-C1z:*-X:C1c+O5a+X-C1y+O2x+X; O5a-O2x:*-C1y:C5a-C1z; X-X:C1c+*-*+C1z:*-*
KEGG reaction class RC03027 (atom-type changes at the reaction centre, the different atoms and the matched atoms)

Substrate-product pairs:
* TCE epoxide / Dichloroacetyl chloride

Reactions:
* TCE epoxide <=> Dichloroacetyl chloride (R07102)

Pathways:
* Metabolism of xenobiotics by cytochrome P450 (rn00980)
